AMP biosynthesis via salvage pathway in Rickettsia prowazekii (strain Madrid E)

Class: Purine metabolism

Sub-pathway: AMP from ADP
Step 1 of 1: Adenylate kinase, gene adk (RP638), UniProt Q9ZCS6, EC 2.7.4.3
  AMP + ATP = 2 ADP [RHEA:12973]
  Location: Cytoplasm
  Function: Catalyzes the reversible transfer of the terminal phosphate group between ATP and AMP. Plays an important role in cellular energy homeostasis and in adenine nucleotide metabolism.
  Evidence for the pathway: by sequence model
